Caption: Olfactory sensory neuron projections along the anterior–posterior axis in the mouse olfactory system. Each OR is thought to generate a unique level of cAMP signaling, which is converted to relative expression levels of axon guidance molecules such as Nrp1 and Sema3A via cAMP-dependent protein kinase A (PKA) and cAMP response element binding protein (CREB). An axon guidance receptor, Nrp1, and its repulsive ligand, Sema3A, are expressed in a complementary manner in OSNs and regulate pretarget sorting of axons. This axon sorting mechanism may be important to establish the topographic order in the OB based on the relative expression levels of guidance molecules expressed by axons. Once OSN axons are sorted, they need to be oriented along the correct axis before projecting onto the OB. This probably requires an intermediate cue, possibly encoded by Sema3A derived from the target or along the pathway between the OE and OB. A, anterior; P, posterior.
Paper: Topographic Mapping—The Olfactory System. Takeshi Imai, et al. Cold Spring Harb Perspect Biol. 2010 Aug;2(8):a001776. PMC2908763, F3
Pathway figure: Olfactory sensory neuron projections along the anterior–posterior axis in the mouse olfactory system
